MNXR167974: reaction in the MetaNetX namespace

Reaction: (5Z,8Z,11Z,14Z)-eicosatetraenoate + 2-O-hexadecyl-sn-glycero-3-phosphocholine + H(+) = 1-(5Z,8Z,11Z,14Z-eicosatetraenoyl)-2-O-hexadecyl-sn-glycero-3-phosphocholine + H2O
Mass and charge balanced.

The same reaction in each source database:
- Rhea 41271: 1-(5Z,8Z,11Z,14Z-eicosatetraenoyl)-2-O-hexadecyl-sn-glycero-3-phosphocholine + H2O = 2-O-hexadecyl-sn-glycero-3-phosphocholine + (5Z,8Z,11Z,14Z)-eicosatetraenoate + H(+)
